Relations between molecules in a Homo sapiens pathway from INOH.
These relations were computed from reaction records, so a cited paper may support only one of the underlying steps. Where INOH names a whole class, such as kinases, every member is listed, tested or not.

- Each of Acetoacetic acid, acetyl-CoA is consumed under control of HMGCL.
- (3S)-3-hydroxy-3-methylglutaryl-CoA is consumed under control of HMGCL [PMID 8440722, 11111079, 11129331].
- Each of Acetoacetic acid, acetyl-CoA is used to produce (3S)-3-hydroxy-3-methylglutaryl-CoA.
- (3S)-3-hydroxy-3-methylglutaryl-CoA is used to produce Acetoacetic acid, acetyl-CoA.
- HMGCL controls production of (3S)-3-hydroxy-3-methylglutaryl-CoA, Acetoacetic acid, acetyl-CoA.
- Acetoacetic acid reacts with acetyl-CoA.

Genes (1): HMGCL
Small molecules (3): (3S)-3-hydroxy-3-methylglutaryl-CoA; Acetoacetic acid; acetyl-CoA

Pathway: (S)-3-Hydroxy-3-methyl-glutaryl-CoA = Acetyl-CoA + Acetoacetic acid ( Pyruvate metabolism )